Pathway figure: The mechanisms of RhoA‐mDia1‐ and Cdc42‐regulated Activin B‐induced bone marrow‐derived mesenchymal stromal cell (BMSC) migration
Paper: mDia1 and Cdc42 Regulate Activin B‐Induced Migration of Bone Marrow‐Derived Mesenchymal Stromal Cells. Xueer Wang, et al. Stem Cells. 2019 Jan;37(1):150-161. PMC7379979, F7
Candidate Mus musculus genes, from OCR of the figure and alias matching: Actr2, Cdc42, Rhoa

Caption: Model of the mechanisms of RhoA‐mDia1‐ and Cdc42‐regulated Activin B‐induced bone marrow‐derived mesenchymal stromal cell (BMSC) migration. The RhoA‐mDia1 pathway regulates Activin B‐induced BMSC migration by promoting membrane ruffling, microtubule morphology and focal adhesion signaling dynamics. Cdc42 mediates Activin B‐induced Golgi complex polarization at the leading edge of moving BMSCs. mDia1 is involved in the wound healing process mediated by BMSCs and induced by Activin B.
